Curated chemical-gene interactions, Comparative Toxicogenomics Database
Organism: Rattus norvegicus

The compound results in increased activity of protein:
- Esr1 (PMID 12504345)

Compound: 4-hydroxyazobenzene (MeSH C524594)
